Chenodeoxycholic Acid
Oryzias latipes, Comparative Toxicogenomics Database, MeSH D002635

Chenodeoxycholic Acid results in increased expression of mRNA alternative form:
- NR1H4 (PMID 20430454)
